Organism: Homo sapiens
Modification: phosphorylation

Substrates and sites (the sources may list a subunit or partner of the modifying enzyme):
- CFTR: Ser737 [HPRD, PhosphoSite, RLIMS-P, SIGNOR, Sparser, phosphoELM; PMID 24727471, 26835446, 29631601, 33880743]
- PPP1CA: Thr320 [PhosphoSite, SIGNOR; PMID 12393858]; Thr331 [HPRD, PhosphoSite, phosphoELM]
- PYGB: Ser15 [HPRD, PhosphoSite, phosphoELM]

Enzyme: LMTK2
Protein name: Serine/threonine-protein kinase LMTK2